Pathway: Phagosome - Homo sapiens (human)
KEGG pathway hsa04145
Organism: Homo sapiens (human) (Eukaryotes > Animals > Mammals > Primates)
Class: Cellular Processes > Transport and catabolism

Phagocytosis is the process of taking in relatively large particles by a cell, and is a central mechanism in the tissue remodeling, inflammation, and defense against infectious agents. A phagosome is formed when the specific receptors on the phagocyte surface recognize ligands on the particle surface. After formation, nascent phagosomes progressively acquire digestive characteristics. This maturation of phagosomes involves regulated interaction with the other membrane organelles, including recycling endosomes, late endosomes and lysosomes. The fusion of phagosomes and lysosomes releases toxic products that kill most bacteria and degrade them into fragments. However, some bacteria have strategies to escape the bactericidal mechanisms associated with phagocytosis and survive within host phagocytes.

## Interactions and regulation
The complex of EEA1 + RAB5A/RAB5B/RAB5C binds PIK3C3.
The complex of DYNLL2 group (DYNLL2, DYNC1H1, DYNC1I1, DYNC1I2, DYNC1LI2, DYNC1LI1, DYNC2LI1, DYNLT3, DYNLT1, DYNC2H1, DYNLRB2, DYNLRB1, DYNLL1) + RAB7B/RAB7A + RILP binds the complex of TUBA1B group (TUBA1B, TUBA3E, TUBA3D, TUBA8, TUBA4A, TUBA3C, TUBA1A, TUBAL3, TUBA4B, TUBA1C) + TUBB3 group (TUBB3, TUBB4A, TUBB4B, TUBB, TUBB8B, TUBB8, TUBB2B, TUBB2A, TUBB1, TUBB6).
TUBA1B group binds TUBB3 group.

## Genes
ACTR1B (10120): actin related protein 1B [K16575]
ACTR1A (10121): actin related protein 1A [K16575]
ATP6V1FP2 (101927180): V-type proton ATPase subunit F-like [K02151]
IGH (102723407): immunoglobulin heavy variable 4-38-2-like [K06856]
TCIRG1 (10312): T cell immune regulator 1, ATPase H+ transporting V0 subunit a3 [K02154]
CLEC4M (10332): C-type lectin domain family 4 member M [K06563]
TLR6 (10333): toll like receptor 6 [K10169]
TUBA1B (10376): tubulin alpha 1b [K07374]
TUBB3 (10381): tubulin beta 3 class III [K07375]
TUBB4A (10382): tubulin beta 4A class IVa [K07375]
TUBB4B (10383): tubulin beta 4B class IVb [K07375]
ATG7 (10533): autophagy related 7 [K08337]
DCTN2 (10540): dynactin subunit 2 [K10424]
DCTN6 (10671): dynactin subunit 6 [K10428]
CFTR (1080): CF transmembrane conductance regulator [K05031; EC 5.6.1.6]
SEC61B (10952): SEC61 translocon subunit beta [K09481]
P3R3URF-PIK3R3 (110117499): P3R3URF-PIK3R3 readthrough [K02649]
CORO1A (11151): coronin 1A [K13882]
DCTN3 (11258): dynactin subunit 3 [K10425]
TUBA3E (112714): tubulin alpha 3e [K07374]
GABARAP (11337): GABA type A receptor-associated protein [K08341]
GABARAPL2 (11345): GABA type A receptor associated protein like 2 [K08341]
TUBA3D (113457): tubulin alpha 3d [K07374]
OSBPL1A (114876): oxysterol binding protein like 1A [K20174]
ATG4A (115201): autophagy related 4A cysteine peptidase [K08342; EC 3.4.22.-]
ATP6V1G3 (127124): ATPase H+ transporting V1 subunit G3 [K02152]
COMP (1311): cartilage oligomeric matrix protein [K04659]
CR1 (1378): complement C3b/C4b receptor 1 (Knops blood group) [K04011]
CR1L (1379): complement C3b/C4b receptor 1 like [K04011]
DYNLL2 (140735): dynein light chain LC8-type 2 [K10418]
CTSB (1508): cathepsin B [K01363; EC 3.4.22.1]
CTSD (1509): cathepsin D [K01379; EC 3.4.23.5]
CTSG (1511): cathepsin G [K01319; EC 3.4.21.20]
CTSK (1513): cathepsin K [K01371; EC 3.4.22.38]
CTSL (1514): cathepsin L [K01365; EC 3.4.22.15]
CTSS (1520): cathepsin S [K01368; EC 3.4.22.27]
CYBA (1535): cytochrome b-245 alpha chain [K08009]
CYBB (1536): cytochrome b-245 beta chain [K21421; EC 1.-.-.-]
ATP6V0E2 (155066): ATPase H+ transporting V0 subunit e2 [K02153]
DCTN1 (1639): dynactin subunit 1 [K04648]
DEFA1 (1667): defensin alpha 1 [K05230]
DEFA3 (1668): defensin alpha 3 [K05230]
DEFA4 (1669): defensin alpha 4 [K05230]
DEFA5 (1670): defensin alpha 5 [K05230]
DEFA6 (1671): defensin alpha 6 [K05230]
DNM1 (1759): dynamin 1 [K01528; EC 3.6.5.5]
DYNC1H1 (1778): dynein cytoplasmic 1 heavy chain 1 [K10413]
DYNC1I1 (1780): dynein cytoplasmic 1 intermediate chain 1 [K10415]
DYNC1I2 (1781): dynein cytoplasmic 1 intermediate chain 2 [K10415]
DYNC1LI2 (1783): dynein cytoplasmic 1 light intermediate chain 2 [K10416]
DNM2 (1785): dynamin 2 [K01528, K23484; EC 3.6.5.5, 3.6.5.5]
ELANE (1991): elastase, neutrophil expressed [K01327; EC 3.4.21.37]
PIKFYVE (200576): phosphoinositide kinase, FYVE-type zinc finger containing [K00921; EC 2.7.1.150]
TUBB (203068): tubulin beta class I [K07375]
ALB (213): albumin [K16141]
FCAR (2204): Fc alpha receptor [K06513]
FCGR1A (2209): Fc gamma receptor Ia [K06498]
FCGR2A (2212): Fc gamma receptor IIa [K06472]
FCGR2B (2213): Fc gamma receptor IIb [K12560]
FCGR3A (2214): Fc gamma receptor IIIa [K06463]
FCGR3B (2215): Fc gamma receptor IIIb [K06463]
FCN1 (2219): ficolin 1 [K10104]
CCZ1B (221960): CCZ1B vacuolar protein trafficking and biogenesis associated [K27045]
FCN2 (2220): ficolin 2 [K10104]
MON1B (22879): MON1 vesicular trafficking associated B [K20195]
PLA2R1 (22925): phospholipase A2 receptor 1 [K06560]
ATG4B (23192): autophagy related 4B cysteine peptidase [K08342; EC 3.4.22.-]
VPS39 (23339): VPS39 subunit of HOPS complex [K20183]
SEC61G (23480): SEC61 translocon subunit gamma [K07342]
ATP6V0A2 (23545): ATPase H+ transporting V0 subunit a2 [K02154]
STX12 (23673): syntaxin 12 [K13813]
GABARAPL1 (23710): GABA type A receptor associated protein like 1 [K08341]
ATP6V0D2 (245972): ATPase H+ transporting V0 subunit d2 [K02146]
ATP6V1C2 (245973): ATPase H+ transporting V1 subunit C2 [K02148]
ALPI (248): alkaline phosphatase, intestinal [K01077; EC 3.1.3.1]
ALPL (249): alkaline phosphatase, biomineralization associated [K01077; EC 3.1.3.1]
ALPP (250): alkaline phosphatase, placental [K01077; EC 3.1.3.1]
ALPG (251): alkaline phosphatase, germ cell [K01077; EC 3.1.3.1]
TUBB8B (260334): tubulin beta 8B [K07375]
DNM3 (26052): dynamin 3 [K01528; EC 3.6.5.5]
GAPVD1 (26130): GTPase activating protein and VPS9 domains 1 [K27566]
VPS41 (27072): VPS41 subunit of HOPS complex [K20184]
RABGEF1 (27342): RAB guanine nucleotide exchange factor 1 [K20131]
ANPEP (290): alanyl aminopeptidase, membrane [K11140; EC 3.4.11.2]
SEC61A1 (29927): SEC61 translocon subunit alpha 1 [K10956]
CD209 (30835): CD209 molecule [K06563]
PIK3R4 (30849): phosphoinositide-3-kinase regulatory subunit 4 [K08333; EC 2.7.11.1]
HLA-A (3105): major histocompatibility complex, class I, A [K06751]
HLA-B (3106): major histocompatibility complex, class I, B [K06751]
HLA-C (3107): major histocompatibility complex, class I, C [K06751]
HLA-DMA (3108): major histocompatibility complex, class II, DM alpha [K06752]
HLA-DMB (3109): major histocompatibility complex, class II, DM beta [K06752]
HLA-DOA (3111): major histocompatibility complex, class II, DO alpha [K06752]
HLA-DOB (3112): major histocompatibility complex, class II, DO beta [K06752]
HLA-DPA1 (3113): major histocompatibility complex, class II, DP alpha 1 [K06752]
HLA-DPB1 (3115): major histocompatibility complex, class II, DP beta 1 [K06752]
HLA-DQA1 (3117): major histocompatibility complex, class II, DQ alpha 1 [K06752]
HLA-DQA2 (3118): major histocompatibility complex, class II, DQ alpha 2 [K06752]
HLA-DQB1 (3119): major histocompatibility complex, class II, DQ beta 1 [K06752]
HLA-DQB2 (3120): major histocompatibility complex, class II, DQ beta 2 [K06752]
HLA-DRA (3122): major histocompatibility complex, class II, DR alpha [K06752]
HLA-DRB1 (3123): major histocompatibility complex, class II, DR beta 1 [K06752]
HLA-DRB3 (3125): major histocompatibility complex, class II, DR beta 3 [K06752]
HLA-DRB4 (3126): major histocompatibility complex, class II, DR beta 4 [K06752]
HLA-DRB5 (3127): major histocompatibility complex, class II, DR beta 5 [K06752]
HLA-E (3133): major histocompatibility complex, class I, E [K06751]
HLA-F (3134): major histocompatibility complex, class I, F [K06751]
HLA-G (3135): major histocompatibility complex, class I, G [K06751]
RAB7B (338382): RAB7B, member RAS oncogene family [K07898]
TUBB8 (347688): tubulin beta 8 class VIII [K07375]
TUBB2B (347733): tubulin beta 2B class IIb [K07375]
ITGA2 (3673): integrin subunit alpha 2 [K06481]
ITGA5 (3678): integrin subunit alpha 5 [K06484]
ITGAM (3684): integrin subunit alpha M [K06461]
ITGAV (3685): integrin subunit alpha V [K06487]
ITGB1 (3688): integrin subunit beta 1 [K05719]
ITGB2 (3689): integrin subunit beta 2 [K06464]
ITGB3 (3690): integrin subunit beta 3 [K06493]
ITGB5 (3693): integrin subunit beta 5 [K06588]
LAMP1 (3916): lysosomal associated membrane protein 1 [K06528]
LAMP2 (3920): lysosomal associated membrane protein 2 [K06528]
MAP1LC3BP1 (392288): microtubule associated protein 1 light chain 3 beta pseudogene 1 [K10435]
LCN2 (3934): lipocalin 2 [K21129]
LTF (4057): lactotransferrin [K17283; EC 3.4.21.-]
LYZ (4069): lysozyme [K13915; EC 3.2.1.17]
M6PR (4074): mannose-6-phosphate receptor, cation dependent [K10089]
MBL2 (4153): mannose binding lectin 2 [K03991]
MMP8 (4317): matrix metallopeptidase 8 [K01402; EC 3.4.24.34]
MMP9 (4318): matrix metallopeptidase 9 [K01403; EC 3.4.24.35]
MPO (4353): myeloperoxidase [K10789; EC 1.11.2.2]
MRC1 (4360): mannose receptor C-type 1 [K06560]
MAP1LC3C (440738): microtubule associated protein 1 light chain 3 gamma [K10435]
BECN2 (441925): beclin 2 [K08334]
MSR1 (4481): macrophage scavenger receptor 1 [K06558]
NCF2 (4688): neutrophil cytosolic factor 2 [K08010]
NCF4 (4689): neutrophil cytosolic factor 4 [K08012]
NOS1 (4842): nitric oxide synthase 1 [K13240; EC 1.14.13.39]
OLR1 (4973): oxidized low density lipoprotein receptor 1 [K08763]
ATP6V0A4 (50617): ATPase H+ transporting V0 subunit a4 [K02154]
DYNC1LI1 (51143): dynein cytoplasmic 1 light intermediate chain 1 [K10416]
DCTN4 (51164): dynactin subunit 4 [K10426]
ATP6V1D (51382): ATPase H+ transporting V1 subunit D [K02149]
ATP6V1H (51606): ATPase H+ transporting V1 subunit H [K02144]
CCZ1 (51622): CCZ1 vacuolar protein trafficking and biogenesis associated [K27045]
DYNC2LI1 (51626): dynein cytoplasmic 2 light intermediate chain 1 [K10417]
TUBA8 (51807): tubulin alpha 8 [K07374]
ATP6V1A (523): ATPase H+ transporting V1 subunit A [K02145; EC 7.1.2.2]
ATP6V1B1 (525): ATPase H+ transporting V1 subunit B1 [K02147]
ATP6V1B2 (526): ATPase H+ transporting V1 subunit B2 [K02147]
ATP6V0C (527): ATPase H+ transporting V0 subunit c [K02155]
ATP6V1C1 (528): ATPase H+ transporting V1 subunit C1 [K02148]
PIK3C3 (5289): phosphatidylinositol 3-kinase catalytic subunit type 3 [K00914; EC 2.7.1.137]
ATP6V1E1 (529): ATPase H+ transporting V1 subunit E1 [K02150]
PIK3CA (5290): phosphatidylinositol-4,5-bisphosphate 3-kinase catalytic subunit alpha [K00922; EC 2.7.1.153]
PIK3CB (5291): phosphatidylinositol-4,5-bisphosphate 3-kinase catalytic subunit beta [K00922; EC 2.7.1.153]
PIK3CD (5293): phosphatidylinositol-4,5-bisphosphate 3-kinase catalytic subunit delta [K00922; EC 2.7.1.153]
PIK3R1 (5295): phosphoinositide-3-kinase regulatory subunit 1 [K02649]
PIK3R2 (5296): phosphoinositide-3-kinase regulatory subunit 2 [K02649]
ATP6V0B (533): ATPase H+ transporting V0 subunit b [K03661]
ATP6V1G2 (534): ATPase H+ transporting V1 subunit G2 [K02152]
STX18 (53407): syntaxin 18 [K08492]
ATP6V0A1 (535): ATPase H+ transporting V0 subunit a1 [K02154]
ATP6AP1 (537): ATPase H+ transporting accessory protein 1 [K03662]
ATG16L1 (55054): autophagy related 16 like 1 [K17890]
SEC61A2 (55176): SEC61 translocon subunit alpha 2 [K10956]
VPS11 (55823): VPS11 core subunit of CORVET and HOPS complexes [K20179]
ACTR10 (55860): actin related protein 10 [K16576]
PRTN3 (5657): proteinase 3 [K01350; EC 3.4.21.76]
AZU1 (566): azurocidin 1 [K24665]
VPS18 (57617): VPS18 core subunit of CORVET and HOPS complexes [K20181]
RAB5A (5868): RAB5A, member RAS oncogene family [K07887]
RAB5B (5869): RAB5B, member RAS oncogene family [K07888]
RAB27A (5873): RAB27A, member RAS oncogene family [K07885]
RAB27B (5874): RAB27B, member RAS oncogene family [K07886]
RAB5C (5878): RAB5C, member RAS oncogene family [K07889]
RAC1 (5879): Rac family small GTPase 1 [K04392]
RAC2 (5880): Rac family small GTPase 2 [K07860]
ACTB (60): actin beta [K05692]
MAP1LC3B2 (643246): microtubule associated protein 1 light chain 3 beta 2 [K10435]
SFTPD (6441): surfactant protein D [K10068]
ATG3 (64422): autophagy related 3 [K08343]
CLEC7A (64581): C-type lectin domain containing 7A [K10074]
VPS16 (64601): VPS16 core subunit of CORVET and HOPS complexes [K20180]
VPS33A (65082): VPS33A core subunit of CORVET and HOPS complexes [K20182]
NCF1 (653361): neutrophil cytosolic factor 1 [K08011]
SFTPA1 (653509): surfactant protein A1 [K10067]
BPI (671): bactericidal permeability increasing protein [K25374]
STX4 (6810): syntaxin 4 [K13502]
VAMP2 (6844): vesicle associated membrane protein 2 [K13504]
VAMP7 (6845): vesicle associated membrane protein 7 [K08515]
SYK (6850): spleen associated tyrosine kinase [K05855; EC 2.7.10.2]
TAP1 (6890): transporter 1, ATP binding cassette subfamily B member [K05653; EC 7.4.2.14]
TAP2 (6891): transporter 2, ATP binding cassette subfamily B member [K05654; EC 7.4.2.14]
DYNLT3 (6990): dynein light chain Tctex-type 3 [K10420]
DYNLT1 (6993): dynein light chain Tctex-type 1 [K10420]
THBS1 (7057): thrombospondin 1 [K16857]
THBS2 (7058): thrombospondin 2 [K04659]
THBS3 (7059): thrombospondin 3 [K04659]
THBS4 (7060): thrombospondin 4 [K04659]
TLR1 (7096): toll like receptor 1 [K05398]
TLR2 (7097): toll like receptor 2 [K10159]
TLR4 (7099): toll like receptor 4 [K10160]
ACTG1 (71): actin gamma 1 [K05692]
C3 (718): complement C3 [K03990]
TUBA4A (7277): tubulin alpha 4a [K07374]
TUBA3C (7278): tubulin alpha 3c [K07374]
TUBB2A (7280): tubulin beta 2A class IIa [K07375]
DEFA1B (728358): defensin alpha 1B [K05230]
SFTPA2 (729238): surfactant protein A2 [K10067]
UVRAG (7405): UV radiation resistance associated [K21249]
TUBA1A (7846): tubulin alpha 1a [K07374]
RAB7A (7879): RAB7A, member RAS oncogene family [K07897; EC 3.6.5.2]
COLEC11 (78989): collectin subfamily member 11 [K10066]
DYNC2H1 (79659): dynein cytoplasmic 2 heavy chain 1 [K10414]
TUBAL3 (79861): tubulin alpha like 3 [K07374]
TUBA4B (80086): tubulin alpha 4b [K07374]
TUBB1 (81027): tubulin beta 1 class VI [K07375]
COLEC12 (81035): collectin subfamily member 12 [K10062]
CALR (811): calreticulin [K08057]
MAP1LC3B (81631): microtubule associated protein 1 light chain 3 beta [K10435]
CANX (821): calnexin [K08054]
RILP (83547): Rab interacting lysosomal protein [K13883]
DYNLRB2 (83657): dynein light chain roadblock-type 2 [K10419]
DYNLRB1 (83658): dynein light chain roadblock-type 1 [K10419]
EEA1 (8411): early endosome antigen 1 [K12478]
STX7 (8417): syntaxin 7 [K08488]
MON1A (84315): MON1 vesicular trafficking associated A [K20195]
HVCN1 (84329): hydrogen voltage gated channel 1 [K22644]
DCTN5 (84516): dynactin subunit 5 [K10427]
MAP1LC3A (84557): microtubule associated protein 1 light chain 3 alpha [K10435]
TUBB6 (84617): tubulin beta 6 class V [K07375]
TUBA1C (84790): tubulin alpha 1c [K07374]
ATG4C (84938): autophagy related 4C cysteine peptidase [K08342; EC 3.4.22.-]
ATG4D (84971): autophagy related 4D cysteine peptidase [K08342; EC 3.4.22.-]
PIK3R3 (8503): phosphoinositide-3-kinase regulatory subunit 3 [K02649]
FCN3 (8547): ficolin 3 [K10104]
DYNLL1 (8655): dynein light chain LC8-type 1 [K10418]
BECN1 (8678): beclin 1 [K08334]
MARCO (8685): macrophage receptor with collagenous structure [K13884]
SNAP23 (8773): synaptosome associated protein 23 [K08508]
ATG16L2 (89849): autophagy related 16 like 2 [K20868]
ATP6V0E1 (8992): ATPase H+ transporting V0 subunit e1 [K02153]
ATP6V1E2 (90423): ATPase H+ transporting V1 subunit E2 [K02150]
FCGR2C (9103): Fc gamma receptor IIc (gene/pseudogene) [K16824]
ATP6V0D1 (9114): ATPase H+ transporting V0 subunit d1 [K02146]
ATG12 (9140): autophagy related 12 [K08336]
HGS (9146): hepatocyte growth factor-regulated tyrosine kinase substrate [K12182]
TIMD4 (91937): T cell immunoglobulin and mucin domain containing 4 [K26936]
CD14 (929): CD14 molecule [K04391]
ATP6V1F (9296): ATPase H+ transporting V1 subunit F [K02151]
VAMP3 (9341): vesicle associated membrane protein 3 [K13505]
ATG5 (9474): autophagy related 5 [K08339]
CD36 (948): CD36 molecule (CD36 blood group) [K06259]
SCARB1 (949): scavenger receptor class B member 1 [K13885]
ATP6V1G1 (9550): ATPase H+ transporting V1 subunit G1 [K02152]
SEC22B (9554): SEC22 homolog B, vesicle trafficking protein [K08517]
CD63 (967): CD63 molecule [K06497]
RUBCN (9711): rubicon autophagy regulator [K19330]
OSBPL2 (9885): oxysterol binding protein like 2 [K20174]
MRC2 (9902): mannose receptor C-type 2 [K06560]

## Compounds on the reference map, across all species
1-Phosphatidyl-1D-myo-inositol 3-phosphate

## Network elements
Rab7-regulated microtubule minus-end directed transport (N01295): RAB7 == RILP == OSBPL1A == (DYNC+DYNL+DCTN+ACTR1+ACTR10) == (TUBA+TUBB)
Early endosomal fusion (N01302): (RABGEF1+RABEP1) -> RAB5 -> (PIK3C3+PIK3R4) -> PI3P -> EEA1

## Drugs
Colchicine (JP19/USP); Valategrast hydrochloride (USAN); Enfortumab vedotin (USAN); Verdiperstat (USAN/INN); Pabinafusp alfa (genetical recombination) (JAN); Zelpultide alfa (USAN/INN); Trontinemab (USAN/INN); Paridiprubart (USAN/INN); Mitiperstat (USAN/INN); Olgotrelvir (USAN); Olgotrelvir sodium (USAN); Tividenofusp alfa (USAN/INN); Delpacibart (USAN/INN)

## Related pathways
Lysosome biogenesis; Endocytosis; Complement and coagulation cascades; Antigen processing and presentation; Toll-like receptor signaling pathway; Fc gamma R-mediated phagosome formation

## References
Stuart LM and Ezekowitz RA. Phagocytosis: elegant complexity. Immunity 22:539-50 (2005) doi:10.1016/j.immuni.2005.05.002
Tjelle TE et al. Phagosome dynamics and function.
Dupuy AG and Caron E. Integrin-dependent phagocytosis: spreading from microadhesion to new concepts. J Cell Sci 121:1773-83 (2008) doi:10.1242/jcs.018036
Brumell JH and Grinstein S. Salmonella redirects phagosomal maturation. Curr Opin Microbiol 7:78-84 (2004) doi:10.1016/j.mib.2003.12.005
Huynh KK et al. LAMP proteins are required for fusion of lysosomes with phagosomes. EMBO J 26:313-24 (2007) doi:10.1038/sj.emboj.7601511
Luzio JP et al. Lysosomes: fusion and function. Nat Rev Mol Cell Biol 8:622-32 (2007) doi:10.1038/nrm2217
Sumimoto H. Structure, regulation and evolution of Nox-family NADPH oxidases that produce reactive oxygen species. FEBS J 275:3249-77 (2008) doi:10.1111/j.1742-4658.2008.06488.x
